Organism: Parafrankia sp. (strain EAN1pec)

Member: Glutamate racemase, gene murI (Franean1_5648), UniProt A8L764, EC 5.1.1.3
  L-glutamate = D-glutamate [RHEA:12813]
  Evidence for the pathway: by sequence model

Pathway: peptidoglycan biosynthesis (cell wall biogenesis) in Parafrankia sp. (strain EAN1pec).
